EC 4.1.2.56: 2-amino-4,5-dihydroxy-6-oxo-7-(phosphooxy)heptanoate synthase (BRENDA)
Reaction: 2-amino-4,5-dihydroxy-6-oxo-7-(phosphooxy)heptanoate = glycerone phosphate + L-aspartate 4-semialdehyde
Class: Lyases > Carbon-carbon lyases > Aldehyde-lyases
Synonyms: griI
BRENDA pathways: grixazone biosynthesis
MetaCyc pathways: cremeomycin biosynthesis; grixazone biosynthesis; platensimycin biosynthesis

Suzuki, H.; Ohnishi, Y.; Furusho, Y.; Sakuda, S.; Horinouchi, S. Novel benzene ring biosynthesis from C3 and C4 primary metabolites by two enzymes (2006), J. Biol. Chem., 281, 36944-36951.
Organisms: Streptomyces griseus, Streptomyces griseus TK21
Protein: griI (A0JC77) [Streptomyces griseus, Streptomyces griseus TK21]
Natural substrates and products: glycerone phosphate + L-aspartate 4-semialdehyde -> 2-amino-4,5-dihydroxy-6-oxo-7-(phosphooxy)heptanoate [Streptomyces griseus, Streptomyces griseus TK21]
Substrates and products: glycerone phosphate + L-aspartate 4-semialdehyde -> 2-amino-4,5-dihydroxy-6-oxo-7-(phosphooxy)heptanoate (part of the pathway for the biosynthesis of grixazone, a mixture of yellow pigments produced by the bacterium Streptomyces griseus) [Streptomyces griseus, Streptomyces griseus TK21]
KM: 0.0056 mM for L-aspartate 4-semialdehyde (pH 7.2, 30°C) [Streptomyces griseus]; 0.14 mM for glycerone phosphate (pH 7.2, 30°C) [Streptomyces griseus]
kcat: 0.2 s-1 for glycerone phosphate (pH 7.2, 30°C) [Streptomyces griseus]; 0.2 s-1 for L-aspartate 4-semialdehyde (pH 7.2, 30°C) [Streptomyces griseus]
Function: physiological function (part of the pathway for the biosynthesis of grixazone, a mixture of yellow pigments produced by the bacterium Streptomyces griseus) [Streptomyces griseus]
Subunits: decamer (10 * 33000, SDS-PAGE) [Streptomyces griseus]
Molecular weight: 30000 Da (gel filtration) [Streptomyces griseus]; 33000 Da (10 * 33000, SDS-PAGE) [Streptomyces griseus]
pH optimum: 8 [Streptomyces griseus]
Temperature optimum: 30 °C (assay at) [Streptomyces griseus]
pH stability: 6.5-10 (1 h, 30°C, stable) [Streptomyces griseus]
Thermal stability: 40 °C (stable below) [Streptomyces griseus]
Cloning: expression in Escherichia coli [Streptomyces griseus]
Names used: griI [Streptomyces griseus]